Reaction: tRNA(Gly) + beta-D-GlcNAc-(1->4)-Mur2Ac(oyl-L-Ala-D-isoglutaminyl-L-Lys-(N(6)-Gly)-D-Ala-D-Ala)-di-trans,octa-cis-undecaprenyl diphosphate = beta-D-GlcNAc-(1->4)-Mur2Ac(oyl-L-Ala-D-isoglutaminyl-L-Lys-D-Ala-D-Ala)-di-trans,octa-cis-undecaprenyl diphosphate + Glycyl-tRNA(Gly)
Not balanced or not checked.
Compounds:
- tRNA(Gly) (MNXM1091274; rheaG:9664)
- beta-D-GlcNAc-(1->4)-Mur2Ac(oyl-L-Ala-D-isoglutaminyl-L-Lys-(N(6)-Gly)-D-Ala-D-Ala)-di-trans,octa-cis-undecaprenyl diphosphate (MNXM1370450; chebi:62234), C96H158N10O26P2, charge -2, SMILES CC(=O)N[C@H]1[C@H](O[C@H]2[C@H](O[C@H](C)C(=O)N[C@@H](C)C(=O)N[C@H](CCC(=O)N[C@@H](CCCCNC(=O)C[NH3+])C(=O)N[C@H](C)C(=O)N[C@H](C)C(=O)[O-])C(N)=O)[C@@H](NC(C)=O)[C@@H](OP(=O)([O-])OP(=O)([O-])OC/C=C(/C)CC/C=C(/C)CC/C=C(/C)CC/C=C(/C)CC/C=C(/C)CC/C=C(/C)CC/C=C(/C)CC/C=C(/C)CC/C=C(\C)CC/C=C(\C)CCC=C(C)C)O[C@@H]2CO)O[C@H](CO)[C@@H](O)[C@@H]1O
- beta-D-GlcNAc-(1->4)-Mur2Ac(oyl-L-Ala-D-isoglutaminyl-L-Lys-D-Ala-D-Ala)-di-trans,octa-cis-undecaprenyl diphosphate (MNXM1371526; chebi:62233), C94H155N9O25P2, charge -2, SMILES CC(=O)N[C@H]1[C@H](O[C@H]2[C@H](O[C@H](C)C(=O)N[C@@H](C)C(=O)N[C@H](CCC(=O)N[C@@H](CCCC[NH3+])C(=O)N[C@H](C)C(=O)N[C@H](C)C(=O)[O-])C(N)=O)[C@@H](NC(C)=O)[C@@H](OP(=O)([O-])OP(=O)([O-])OC/C=C(/C)CC/C=C(/C)CC/C=C(/C)CC/C=C(/C)CC/C=C(/C)CC/C=C(/C)CC/C=C(/C)CC/C=C(/C)CC/C=C(\C)CC/C=C(\C)CCC=C(C)C)O[C@@H]2CO)O[C@H](CO)[C@@H](O)[C@@H]1O
- Glycyl-tRNA(Gly) (MNXM741182; biggM:glytrna), C12H15N6O4*, charge 0, SMILES [*]CC1OC(N2C=NC3=C2N=CN=C3N)C(OC(=O)CN)C1O

The same reaction in each source database:
- Rhea: beta-D-GlcNAc-(1->4)-Mur2Ac(oyl-L-Ala-D-isoglutaminyl-L-Lys-D-Ala-D-Ala)-di-trans,octa-cis-undecaprenyl diphosphate + glycyl-tRNA(Gly) = beta-D-GlcNAc-(1->4)-Mur2Ac(oyl-L-Ala-D-isoglutaminyl-L-Lys-(N(6)-Gly)-D-Ala-D-Ala)-di-trans,octa-cis-undecaprenyl diphosphate + tRNA(Gly) + H(+)

Names: lipid II:glycine glycyltransferase
EC numbers: 2.3.2.16 (lipid II:glycine glycyltransferase)
Source identifiers: Rhea 30435
MetaNetX MNXR166657
